Lrrc4c
Organism: Mus musculus
Protein name: Leucine-rich repeat-containing protein 4C

Ligands in cell-cell communication lists:
Ntng1 (Netrin-G1): listed by Baccin 2020, Cain 2020, CellTalkDB, ConnectomeDB2025, LIANA mouse consensus, NicheNet v1, Skelly 2018; membrane ligand; curators' verdict: not expressed; PMID 14595443, 25411505
Ntng2 (Netrin-G2): listed by Cain 2020, CellTalkDB, LIANA mouse consensus, OmniPath ligrecextra, Skelly 2018; PMID 22041449, 32196115
F8WJ48: listed by OmniPath ligrecextra; stimulation; PMID 14595443, 21946559, 25411505, 19467332